Regulated entity: UCN
Type: protein
Organism: Homo sapiens
Identifier: P55089
Protein name: Urocortin

Curated causal relations that act on it:
- AR (Androgen receptor) represses the expression of UCN by transcriptional regulation.
  Evidence (PMID 23801677; Homo sapiens, umbilical vein): When cells were treated with DHT alone, AR was upregulated and translocated into the nuclei, which might repress UCN1 expression via a potential androgen-responsive element found in human CRF family promoter These data suggest that DHT differentially influences UCN1 levels under normal and inflammatory conditions in human umbilical vein endothelial cells, which involves AR-dependent and -independent mechanisms respectively.